Organism: Pseudomonas aeruginosa PAO1
Location: Outer Membrane
General function: transport
Specific function: porin activity

Protein: tyrosine porin OpdT tyrosine porin OpdT (opdT, PA2505); also called oprD3; opdT